GDP-alpha-D-mannose biosynthesis in Mycobacterium tuberculosis (strain ATCC 25618 / H37Rv)

Class: Nucleotide-sugar biosynthesis

Sub-pathway: GDP-alpha-D-mannose from alpha-D-mannose 1-phosphate (GTP route)
Step 1 of 1: Mannose-1-phosphate guanylyltransferase, gene manB (Rv3264c), UniProt L7N6A5, EC 2.7.7.13
  alpha-D-mannose 1-phosphate + GTP + H(+) => GDP-alpha-D-mannose + diphosphate [RHEA:15229] PMID:11302803, PMID:34644596
  Evidence for the pathway: curator inference
